8-epi-prostaglandin F2alpha
Rattus norvegicus, Comparative Toxicogenomics Database, MeSH C075750

Interactions in context:
- IL1B protein results in increased abundance of 8-epi-prostaglandin F2alpha (PMID 11530235)
- pyrrolidine dithiocarbamic acid inhibits the reaction [IL1B protein results in increased abundance of 8-epi-prostaglandin F2alpha] (PMID 11530235)
- Rotenone inhibits the reaction [IL1B protein results in increased abundance of 8-epi-prostaglandin F2alpha] (PMID 11530235)

Effects on cell and tissue processes:
- [bisphenol A results in increased lipid oxidation] which results in increased abundance of 8-epi-prostaglandin F2alpha, in Liver (PMID 36597173)
- cyanidin-3-O-beta-glucopyranoside inhibits the reaction [[bisphenol A results in increased lipid oxidation] which results in increased abundance of 8-epi-prostaglandin F2alpha], in Liver (PMID 36597173)
- geraniol inhibits the reaction [[Streptozocin results in increased lipid oxidation] which results in increased abundance of 8-epi-prostaglandin F2alpha], in Urine (PMID 28178614)
- [Streptozocin results in increased lipid oxidation] which results in increased abundance of 8-epi-prostaglandin F2alpha, in Urine (PMID 28178614)
- [Cyclosporine results in decreased prostaglandin biosynthetic process] which results in decreased abundance of 8-epi-prostaglandin F2alpha, in Urine (PMID 28886988)
- [[Air Pollutants results in increased abundance of Particulate Matter] which results in increased prostanoid metabolic process] which results in increased abundance of 8-epi-prostaglandin F2alpha, in Lung (PMID 28106813)
- [Buthionine Sulfoximine results in increased response to oxidative stress] which results in increased abundance of 8-epi-prostaglandin F2alpha, in Urine (PMID 23876469)
- sulforaphane inhibits the reaction [[Buthionine Sulfoximine results in increased response to oxidative stress] which results in increased abundance of 8-epi-prostaglandin F2alpha], in Urine (PMID 23876469)
